Organism: Homo sapiens
Assembly: Heterotrimer

Components:
- FOS (Protein c-Fos, UniProt P01100), 1 copy
- JUN (Transcription factor Jun, UniProt P05412), 1 copy
- NFATC2 (Nuclear factor of activated T-cells, cytoplasmic 2, UniProt Q13469), 1 copy

PDB structures: 1fos, 1s9k
Evidence: physical interaction evidence used in manual assertion (ECO:0000353); wwpdb:1a02
References: PMID 9510247, PMID 14668816, PMID 12370307

Complex: AP-1 transcription factor complex FOS-JUN-NFATC2
Complex Portal accession: CPX-480

Member of the AP-1 transcription factor family which assemble through the homo- or hetrodimerization of proteins containing a characteristic bZIP domain (basic region leucine zipper). Regulates DNA transcription and gene expression of many immuno-response genes.

Properties: Dimerization of bZIP proteins, which is mediated by their leucine zipper domains, is a prerequisite for binding to their cognate DNA enhancer elements, dimerization enables the alpha-helical DNA-binding basic domains to be inserted into adjacent major grooves of the DNA recognition site. The FOS-JUN heterodimer recognises the 5-TGAGTCA-3 DNA motif and grips the major groove with its N-terminal domains. Cooperative interaction of NFATC2 and FOS-JUN forms a continuous groove for the recognition of 15 base pairs.

Gene Ontology: nucleus (GO:0005634); AP1 complex (GO:0035976); transcriptional activator activity, RNA polymerase II transcription regulatory region sequence-specific binding (GO:0001228); regulation of transcription from RNA polymerase II promoter (GO:0006357); RNA polymerase II transcription regulatory region sequence-specific DNA binding (GO:0000977)